Quadazocine
Type: chemical
Organism: Homo sapiens
Identifier: CID:115077

Targets:
1. Quadazocine (chemical) down-regulates the activity of OPRD1 by chemical inhibition. PMID 9686407
2. Quadazocine (chemical) down-regulates the activity of OPRK1 by chemical inhibition. PMID 9686407
3. Quadazocine (chemical) down-regulates the activity of OPRM1 by chemical inhibition. PMID 9686407